MNXR105498: ATP-binding Cassette (ABC)

Reaction: decanoate [side 1] + H(+) [side 2] + ADP [side 2] + phosphate [side 2] = decanoate [side 2] + ATP [side 2] + H2O [side 2]
Mass and charge balanced. Transport between compartments.
Compounds:
- decanoate (MNXM1043; chebi:27689), C10H19O2, charge -1, SMILES CCCCCCCCCC(=O)[O-]
- H(+) (MNXM1; mnx:PROTON), H, charge 1, SMILES [H+]
- ADP (MNXM40333; chebi:456216), C10H12N5O10P2, charge -3, SMILES NC1=NC=NC2=C1N=CN2[C@@H]1O[C@H](COP(=O)([O-])OP(=O)([O-])[O-])[C@@H](O)[C@H]1O
- phosphate (MNXM9; chebi:43474), HO4P, charge -2, SMILES [H]OP(=O)([O-])[O-]
- ATP (MNXM3; chebi:30616), C10H12N5O13P3, charge -4, SMILES NC1=NC=NC2=C1N=CN2[C@@H]1O[C@H](COP(=O)([O-])OP(=O)([O-])OP(=O)([O-])[O-])[C@@H](O)[C@H]1O
- H2O (WATER; mnx:WATER), H2O, charge 0, SMILES [H]O[H]
EC numbers: 3.A.1.211.1

The same reaction in each source database:
- BiGG r1527 (ATP-binding Cassette (ABC)): ADP C10H12N5O10P2 [cytosol] + H+ [cytosol] + Phosphate [cytosol] + Decanoate (n-C10:0) [extracellular] = ATP C10H12N5O13P3 [cytosol] + Decanoate (n-C10:0) [cytosol] + H2O H2O [cytosol]
- VMH r1527: Water [cytosol] + ATP [cytosol] + Decanoate (n-C10:0) [cytosol] => h [cytosol] + ADP [cytosol] + hydrogenphosphate [cytosol] + Decanoate (n-C10:0) [extracellular]
